Organism: Macaca fascicularis (Crab-eating macaque) (Cynomolgus monkey)
Source: UbiBrowser, known E3 ligase substrates

Substrates (1):
- RNF220: PMID 22199232

E3 family: RING
E3 ubiquitin ligase: RNF220
